Deoxyuridine 5'-triphosphate nucleotidohydrolase, mitochondrial (gene DUT, UniProt P33316, HMDBP00432, locus 15q21.1); also called dUTP pyrophosphatase, dUTPase

Organism: Homo sapiens
EC: 3.6.1.23
Location: Isoform 2:Nucleus
General function: Involved in hydrolase activity
Specific function: This enzyme is involved in nucleotide metabolism: it produces dUMP, the immediate precursor of thymidine nucleotides and it decreases the intracellular concentration of dUTP so that uracil cannot be incorporated into DNA.
Domains: dUTPase (PF00692)

Reactions:
reaction R02100 (experimental data)

Associated metabolites:
Magnesium; Pyrophosphate; Deoxyuridine triphosphate; dUMP; Water; Phosphate

Pathways:
Beta Ureidopropionase Deficiency (SMP00172); Dihydropyrimidinase Deficiency (SMP00178); dUMP biosynthesis; MNGIE (Mitochondrial Neurogastrointestinal Encephalopathy) (SMP00202); Pyrimidine metabolism (map00240); Pyrimidine metabolism (map00240); UMP Synthase Deficiency (Orotic Aciduria) (SMP00219)

Gene Ontology:
Biological process: DNA replication; pyrimidine nucleoside biosynthetic process; dUMP biosynthetic process; dUTP metabolic process; pyrimidine nucleobase metabolic process
Cellular component: mitochondrion; nucleoplasm
Function: dutp diphosphatase activity; nucleoside-triphosphate diphosphatase activity; pyrophosphatase activity; hydrolase activity, acting on acid anhydrides, in phosphorus-containing anhydrides; hydrolase activity, acting on acid anhydrides; hydrolase activity; catalytic activity
Molecular function: dUTP diphosphatase activity
Process: dutp metabolic process; pyrimidine deoxyribonucleoside triphosphate metabolic process; pyrimidine nucleoside triphosphate metabolic process; pyrimidine nucleotide metabolic process; nucleotide metabolic process; nucleoside phosphate metabolic process; nucleobase, nucleoside and nucleotide metabolic process; nucleobase, nucleoside, nucleotide and nucleic acid metabolic process; cellular nitrogen compound metabolic process; nitrogen compound metabolic process; metabolic process

References:
PMID 14702039, PMID 15489334, PMID 19608861, PMID 17081983, PMID 8631816, PMID 9070952, PMID 1325640, PMID 8389461, PMID 8805593, PMID 17880943